Relations of Homo sapiens DARS1 in KEGG, through Pathway Commons
These relations were computed from reaction records, so a cited paper may support only one of the underlying steps.

DARS1 catalyses a step that follows the step catalysed by AGXT; ASNS [PMID 2564390, 8188258]; ASPA [PMID 8449960, 16669630, 17027983, 17194761, 18280251]; ASPG [PMID 8449960, 24657844, 28542249]; ASS1; PAICS.
DARS1 catalyses a step that precedes the step catalysed by ACSL4; ACSM5; ACSS2; ADK; ADPGK; ASNS; ASS1; CARNS1; DCK; FBP1; GMPS; HLCS; LIPT1; NADSYN1; NME1; NME1-NME2; NME2; NME3; NME4; NME5; NME6; NME7; NT5C; PAPSS2; PKLR.
DARS1 catalyses a step that precedes the step catalysed by PKM; PPCS; SEPHS1; SLC27A5.